Mitochondrial translation initiation

Organism: Homo sapiens
Source: Reactome R-HSA-5368286; GO: mitochondrial translational initiation (GO:0070124)

Translation initiates with the mitochondrial mRNA binding the 28S subunit:MTIF3 (28S subunit:IF-3Mt, 28S subunit:IF3mt) complex together with MTIF2:GTP (IF-2Mt:GTP, IF2mt:GTP) (reviewed in Christian and Spremulli 2012, Kuzmenko et al. 2014). As inferred from bovine homologs, the 28S subunit, 39S subunit, and 55S holoribosome associate with the matrix-side face of the inner membrane and the translation products are inserted into the inner membrane as translation occurs (Liu and Spremulli 2000). Mitochondrial mRNAs have either no untranslated leader or short leaders of 1-3 nucleotides, with the exception of the 2 bicistronic transcripts, RNA7 and RNA14, which have overlapping orfs that encode ND4L/ND4 and ATP8/ATP6 respectively.. Binding of N-formylmethionine-tRNA to the start codon results in a stable complex between the mRNA and the 28S subunit while absence of a start codon at the 5' end of the mRNA causes the mRNA to slide though the 28S subunit and eventually dissociate. The 39S subunit then binds the 28S subunit:mRNA complex, GTP is hydrolyzed, and the initiation factors MTIF3 and MTIF2:GDP dissociate.
Evidence (PubMed): 23954798, 22172991, 10887179

Part of: Mitochondrial translation

Steps in order:

(1) MTFMT formylates methionyl-tRNA
Inputs: Met-tRNA(Met) + 10-formyl-THF
Outputs: fMet-tRNA(fMet) + THF
Location: mitochondrial matrix
Catalyst: MTFMT, methionyl-tRNA formyltransferase activity (EC 2.1.2.9)
Like bacteria, mitochondria initiate translation with N-formylmethionine. Unlike bacteria, mammalian mitochondria do not have a tRNA dedicated to N-formylmethionine. Instead, the mitochondrial enzyme MTFMT (methionyl-tRNA formyltransferase, FMT, FMT1) transfers a formyl group from 10-formyltetrahydrofolate (10-formyl-THF) to the amino group of methionyl-tRNA in a portion of the methionyl-tRNAs in the matrix.
Where:
  10-formyl-THF = (6R)-10-formyltetrahydrofolate(2-)
  THF = (6S)-5,6,7,8-tetrahydrofolate(2-)
Evidence (PubMed): 21907147
Followed by: step 3

(2) MTIF3 binds 28S ribosomal subunit
Inputs: 28S ribosomal subunit [mitochondrial inner membrane] + MTIF3 [mitochondrial matrix]
Outputs: 28S ribosomal subunit:MTIF3 [mitochondrial inner membrane]
As inferred from bovine mitochondrial homologs, MTIF3 (IF-3Mt, IF3mt) binds the 28S ribosomal subunit in preparation for binding mRNA and initiating translation. MTIF3 also dissociates 55S particles that have not already been dissociated by GFM2 plus MRRF and displaces N-formylmethionyl-tRNA from the 28S subunit in the absence of mRNA but cannot displace mRNA from the 28S subunit. The activity of MTIF3 is necessary for translation initiation.. The 28S subunit associates with the matrix-side face of the inner mitochondrial membrane and translation products are inserted directly into the membrane.
Where:
  28S ribosomal subunit = complex of MRPS26, MRPS22, DAP3, CHCHD1, MRPS23, MRPS36 (KGD4), MRPS33, MRPS6, MRPS11, MRPS28, MRPS2, PTCD3, MRPS17, MRPS18A,B,C, MRPS35, MRPS15, MRPS5, MRPS31, MRPS34, MRPS16, ERAL1, MRPS30, MRPS12, Mitochondrial 12S rRNA (MT-RNR1), MRPS14, MRPS9, MRPS27, MRPS7, MRPS21, AURKAIP1, MRPS24, MRPS10, MRPS25
  MRPS18A,B,C = any of MRPS18A, MRPS18B, MRPS18C
  28S ribosomal subunit:MTIF3 = complex of 28S ribosomal subunit, MTIF3
Followed by: step 3

(3) 28S subunit:MTIF3 binds MTIF2:GTP, mRNA, and formylMet-tRNA
Inputs: 28S ribosomal subunit:MTIF3 [mitochondrial inner membrane] + fMet-tRNA(fMet) [mitochondrial matrix] + Polyadenylated mitochondrial mRNA [mitochondrial matrix] + MTIF2:GTP [mitochondrial matrix]
Outputs: 28S ribosomal subunit:MTIF3:MTIF2:GTP:mRNA:fMet-tRNA [mitochondrial inner membrane]
As inferred from bovine homologs, the 28S ribosomal subunit in a complex with MTIF3 (IF-3Mt, IF3mt) binds mRNA and, at some point, MTIF2:GTP (IF-2Mt:GTP, IF2mt:GTP). If an initiation codon is present at the 5' end of the mRNA then MTIF2:GTP assists the binding of N-formylmethionyl-tRNA and a stable, productive initiation complex results. If no initiation codon is present, the mRNA slides through the 28S subunit and then dissociates.
Where:
  Polyadenylated mitochondrial mRNA = any of poly(A)-MT-ATP6 mRNA, poly(A)-MT-ATP8 mRNA, poly(A)-MT-CO1 mRNA, poly(A)-MT-CO2 mRNA, poly(A)-MT-CO3 mRNA, poly(A)-MT-CYB mRNA, poly(A)-MT-ND1 mRNA, poly(A)-MT-ND2 mRNA, poly(A)-MT-ND3 mRNA, poly(A)-MT-ND4 mRNA, poly(A)-MT-ND4L mRNA, poly(A)-MT-ND5 mRNA, poly(A)-MT-ND6 mRNA
  poly(A)-MT-ATP6 mRNA: with polyadenosine monophosphate [mitochondrial matrix] at 681
  poly(A)-MT-ATP8 mRNA: with polyadenosine monophosphate [mitochondrial matrix] at 207
  poly(A)-MT-CO1 mRNA: with polyadenosine monophosphate [mitochondrial matrix] at 1542
  poly(A)-MT-CO2 mRNA: with polyadenosine monophosphate [mitochondrial matrix] at 684
  poly(A)-MT-CO3 mRNA: with polyadenosine monophosphate [mitochondrial matrix] at 784
  poly(A)-MT-CYB mRNA: with polyadenosine monophosphate [mitochondrial matrix] at 1141
  poly(A)-MT-ND1 mRNA: with polyadenosine monophosphate [mitochondrial matrix] at 956
  poly(A)-MT-ND2 mRNA: with polyadenosine monophosphate [mitochondrial matrix] at 1042
  poly(A)-MT-ND3 mRNA: with polyadenosine monophosphate [mitochondrial matrix] at 346
  poly(A)-MT-ND4 mRNA: with polyadenosine monophosphate [mitochondrial matrix] at 1378
  poly(A)-MT-ND4L mRNA: with polyadenosine monophosphate [mitochondrial matrix] at 297
  poly(A)-MT-ND5 mRNA: with polyadenosine monophosphate [mitochondrial matrix] at 1812
  poly(A)-MT-ND6 mRNA: with polyadenosine monophosphate [mitochondrial matrix] at 525
  MTIF2:GTP = complex of MTIF2, GTP
  28S ribosomal subunit:MTIF3:MTIF2:GTP:mRNA:fMet-tRNA = complex of fMet-tRNA(fMet), Polyadenylated mitochondrial mRNA, 28S ribosomal subunit, MTIF2:GTP, MTIF3
Followed by: step 4

(4) 39S subunit binds 28S subunit:mRNA:fMet-tRNA
Inputs: 39S ribosomal subunit [mitochondrial inner membrane] + 28S ribosomal subunit:MTIF3:MTIF2:GTP:mRNA:fMet-tRNA [mitochondrial inner membrane]
Outputs: GDP [mitochondrial matrix] + Pi [mitochondrial matrix] + MTIF2 [mitochondrial matrix] + 55S ribosome:mRNA:fMet-tRNA [mitochondrial inner membrane] + MTIF3 [mitochondrial matrix]
Catalyst: 28S ribosomal subunit:MTIF3:MTIF2:GTP:mRNA:fMet-tRNA [mitochondrial inner membrane], GTPase activity (EC 3.6.5.-)
As inferred from bovine homologs, the 39S ribosomal subunit binds the 28S subunit:mRNA:N-formylmethionyl-tRNA complex, MTIF2 hydrolyzes GTP, then MTIF2, GDP, and MTIF3 dissociate. (MTIF2 has a very low affinity for GDP so it is unclear whether MTIF2 and GDP remain associated after hydrolysis of GTP.) The 28S subunit, 39S subunit, and 55S holoribosome associate with the inner mitochondrial membrane during translation and in the absence of translation.
Where:
  39S ribosomal subunit = complex of MRPL55, MRPL54, MRPL48, MRPL52, MRPL1, MRPL14, MRPL32(1-188), MT-TV (RNA), MRPL27, MRPL28, 2 OXA1L, MRPL49, MRPL57, MRPL53, MRPL44, MRPL12, MRPL24, MRPL2, MRPL34, MRPL11, MRPL17, MRPL18, Mitochondrial 16S rRNA (MT-RNR2), MRPL41, MRPL20, MRPL33, MRPL10, MRPL3, MRPL23, MRPL4, MRPL9, MRPL36, MRPL40, MRPL30, MRPL42, MRPL47, MRPL46, MRPL16, MRPL22, MRPL13, MRPL37, ICT1 (MRPL58), MRPL15, MRPL51, MRPL39, MRPL43, MRPL50, MRPL19, MRPL35, MRPL45, GADD45GIP1, MRPL38, MRPL21
  55S ribosome:mRNA:fMet-tRNA = complex of fMet-tRNA(fMet), Polyadenylated mitochondrial mRNA, 55S ribosome
  55S ribosome = complex of 39S ribosomal subunit, 28S ribosomal subunit
Leads on, in another pathway, to: TUFM:GTP:aminoacyl-tRNA binds 55S ribosome:mRNA:fMet-tRNA (in Mitochondrial translation elongation)

Genes (104): AURKAIP1, CHCHD1, DAP3, ERAL1, GADD45GIP1, KGD4, MRPL1, MRPL10, MRPL11, MRPL12, MRPL13, MRPL14, MRPL15, MRPL16, MRPL17, MRPL18, MRPL19, MRPL2, MRPL20, MRPL21, MRPL22, MRPL23, MRPL24, MRPL27, MRPL28, MRPL3, MRPL30, MRPL32, MRPL33, MRPL34, MRPL35, MRPL36, MRPL37, MRPL38, MRPL39, MRPL4, MRPL40, MRPL41, MRPL42, MRPL43, MRPL44, MRPL45, MRPL46, MRPL47, MRPL48, MRPL49, MRPL50, MRPL51, MRPL52, MRPL53, MRPL54, MRPL55, MRPL57, MRPL58, MRPL9, MRPS10, MRPS11, MRPS12, MRPS14, MRPS15, MRPS16, MRPS17, MRPS18A, MRPS18B, MRPS18C, MRPS2, MRPS21, MRPS22, MRPS23, MRPS24, MRPS25, MRPS26, MRPS27, MRPS28, MRPS30, MRPS31, MRPS33, MRPS34, MRPS35, MRPS5, MRPS6, MRPS7, MRPS9, MT-ATP6, MT-ATP8, MT-CO1, MT-CO2, MT-CO3, MT-CYB, MT-ND1, MT-ND2, MT-ND3, MT-ND4, MT-ND4L, MT-ND5, MT-ND6, MT-RNR1, MT-RNR2, MT-TV, MTFMT, MTIF2, MTIF3, OXA1L, PTCD3